# GDF11
Type: protein
Organism: Homo sapiens
Identifier: O95390
Protein name: Growth/differentiation factor 11

Targets:
GDF11 up-regulates ACTR2 by binding. PMID 16446785
GDF11 up-regulates ACVR2B by binding. PMID 12414726, PMID 16845371